Reaction: H+ + NADPH + 3'-Dephospho-CoA-disulfide <-> NADP+ + 2 3'-Dephospho-CoA (SABIO-RK)

Staphylococcus aureus: CoA-disulfide reductase (EC 1.8.1.14), cdr (O52582). Source: Coenzyme A disulfide reductase, the primary low molecular weight disulfide reductase from Staphylococcus aureus. Purification and characterization of the native enzyme (PMID 9488707).
  - 3'-Dephospho-CoA-disulfide + NADPH + H+ => NADP+ + 3'-Dephospho-CoA; rate law Michaelis-Menten; pH 7.8, 37 °C; kcat 1400 ± 200 s^-1, concentration(NADPH) 0.0002 M, concentration(3'-Dephospho-CoA-disulfide) 1e-05 to 0.0005 M, concentration(unknown compound) 2e-09 to 1e-08 M, Km(3'-Dephospho-CoA-disulfide) 0.00014 ± 4e-05 M, kcat/Km(3'-Dephospho-CoA-disulfide) 1e+07 ± 2e+06 M^-1 s^-1